A KEGG ortholog group

[Functional classification]
  KEGG Orthology (KO) > Brite Hierarchies > Protein families: signaling and cellular processes > Cytoskeleton proteins
  Cytoskeleton proteins > Eukaryotic cytoskeleton proteins > Microtubules > Tubulin-binding proteins > Microtubule-associated proteins (MAPs)

This ortholog is microtubule-associated protein 4.
KEGG ortholog K10431
Symbol: MAP4

[Genes in model organisms]
  Homo sapiens (human): MAP4
  Mus musculus (house mouse): Map4
  Rattus norvegicus (rat): Map4
  Danio rerio (zebrafish): 100001114, map4l

[References]
  Kitazawa H et al. Ser787 in the proline-rich region of human MAP4 is a critical phosphorylation site that reduces its activity to promote tubulin polymerization. Cell Struct Funct 25:33-9 (2000) PMID:10791892
